Pathway figure: Possible signaling pathways of EPCs senescence
Paper: The possible role of ribosomal protein S6 kinase 4 in the senescence of endothelial progenitor cells in diabetes mellitus. Zhiyong Yin, et al. Cardiovasc Diabetol. 2012;11:12-12. PMC3295662, F1

Caption: The possible signaling pathways of EPCs senescence. In diabetes, HG and/or IR might induce EPCs senesecne via the following pathways. HG and/or IR could inhibit the PI3K-Akt-eNOS pathway, resulting in the decrease of NO, which might induce the EPCs senescence. At the same time, HG and/or IR could be a kind of ROS and induce senescence through the classical p16 and p53 dependent senescence pathway, in which p38 is also invovled. Moreover, we conjecture that HG and/or IR could activate the insulin receptor mediated Ras-MEK-RSK4 pathway, resulting in on one hand the EPCs senescence mediated by RSK4 via p21 signaling pathway and a more production of glucose on the other hand. In additon, RSK4 could be a cadidate gene for HNF4α, which activates p21 and thus inhibit the cell proliferation in diabetes. HG: high glucose; IR: insulin resistance; ROS: reactive oxygen species; GSK: glucose synthesis kinase; HNF4α: hepatic necrotic factor 4α.
